Regulator: daunorubicin
Type: chemical
Organism: Homo sapiens
Identifier: CHEBI:41977

Targets:
1. daunorubicin (chemical) down-regulates the activity of ABCC1 by chemical inhibition. PMID 9647783